Pathway figure: The cyclic adenosine monophosphate (cAMP) signaling pathway and its genetic defects causing endocrine diseases
Paper: The transcriptome that mediates increased cyclic adenosine monophosphate signaling in PRKAR1A defects and other settings. Monalisa F Azevedo, et al. Endocr Pract. ;17(0 3):2-7. PMC3652399, F1
Text mining of the figure suggests these Homo sapiens genes: OPN1MW, OPN1MW2, OPN1MW3, MTG1, GNAO1, GNAI1, GNAI2, GNAI3, GNAT1, GNAT2, GNAT3, GNAZ, GNAS, GNAL, GNAQ, GNA11, GNA14, GNA15, GNA12, GNA13, ATP8A2, MAS1, PRKAR1A, PRKAR1B, PRKAR2A, PRKAR2B, PRKACA, PRKACB, PRKACG, CNC2

Caption: The cyclic adenosine monophosphate (cAMP) signaling pathway and its genetic defects causing endocrine diseases. ATP = adeno-sine triphosphate; C = catalytic subunit of PKA; CNC = Carney complex; GDP = guanosine diphosphate; GTP = guanosine triphosphate; MAS = McCune-Albright syndrome; PDE = phosphodiesterase; PKA = protein kinase A; R = regulatory subunit of PKA; a, b, g = subunits of G protein.
